# MTMR2
Organism: Homo sapiens

Complexes listed under this subunit:
1. MTMR2 x2 [PDB; PDB:5gnh, PDB:1m7r]